Metabolic pathways associated with 5-ALA biosynthesis in C
Pathway engineering in Corynebacterium glutamicum S9114 for 5-aminolevulinic acid production. Bin Zhang, et al. 3 Biotech. 2018 May;8(5):247. PMC5940623, Fig. 1

Metabolic pathways associated with 5-ALA biosynthesis in C. glutamicum and the metabolic engineering strategies for 5-ALA overproduction. The genes that are involved are: hemA, encoding glutamyl-tRNA reductase; hemL, encoding glutamate-1-semialdehyde aminotransferase; hemB, encoding 5-aminolevulinic acid dehydratase; rhtA, encoding gene encoding inner membrane transporter for L-threonine; ncgl1221, encoding glutamate transporter; lysE, encoding lysine/arginine transporter; and putP, encoding L-proline transporter

Candidate Homo sapiens genes, from OCR of the figure and alias matching: F8
